Organism: Polaromonas naphthalenivorans (strain CJ2)

Sub-pathway: pyridoxal 5'-phosphate from pyridoxamine 5'-phosphate
Step 1 of 1: Pyridoxine/pyridoxamine 5'-phosphate oxidase, gene pdxH (Pnap_2989), UniProt A1VRL0, EC 1.4.3.5
  pyridoxamine 5'-phosphate + O2 + H2O = pyridoxal 5'-phosphate + H2O2 + NH4(+) [RHEA:15817]
  pyridoxine 5'-phosphate + O2 = pyridoxal 5'-phosphate + H2O2 [RHEA:15149]
  Cofactors: FMN
  Function: Catalyzes the oxidation of either pyridoxine 5'-phosphate (PNP) or pyridoxamine 5'-phosphate (PMP) into pyridoxal 5'-phosphate (PLP).
  Evidence for the pathway: by sequence model

Sub-pathway: pyridoxal 5'-phosphate from pyridoxine 5'-phosphate
Step 1 of 1: Pyridoxine/pyridoxamine 5'-phosphate oxidase, gene pdxH (Pnap_2989), UniProt A1VRL0, EC 1.4.3.5
  pyridoxamine 5'-phosphate + O2 + H2O = pyridoxal 5'-phosphate + H2O2 + NH4(+) [RHEA:15817]
  pyridoxine 5'-phosphate + O2 = pyridoxal 5'-phosphate + H2O2 [RHEA:15149]
  Cofactors: FMN
  Function: Catalyzes the oxidation of either pyridoxine 5'-phosphate (PNP) or pyridoxamine 5'-phosphate (PMP) into pyridoxal 5'-phosphate (PLP).
  Evidence for the pathway: by sequence model

Pathway: pyridoxal 5'-phosphate salvage (cofactor metabolism) in Polaromonas naphthalenivorans (strain CJ2).
